Influenza A Virus Replication Cycle (SBML model, repository soli/trap-spaces-as-siphons) (part 3 of 4)

Publication: PMID 23081726

The replication and life cycle of the influenza virus is governed by an intricate network of intracellular regulatory events during infection, including interactions with an even more complex system of biochemical interactions of the host cell. Computational modeling and systems biology have been successfully employed to further the understanding of various biological systems, however, computational studies of the complexity of intracellular interactions during influenza infection is lacking. In this work, we present the first large-scale dynamical model of the infection and replication cycle of influenza, as well as some of its interactions with the host's signaling machinery. Specifically, we focus on and visualize the dynamics of the internalization and endocytosis of the virus, replication and translation of its genomic components, as well as the assembly of progeny virions. Simulations and analyses of the models dynamics qualitatively reproduced numerous biological phenomena discovered in the laboratory. Finally, comparisons of the dynamics of existing and proposed drugs, our results suggest that a drug targeting PB1:PA would be more efficient than existing Amantadin/Rimantaine or Zanamivir/Oseltamivir.

- PB2_nuc: symbol S_110; in cytosol; initial 0; levels 0-1. PB2 forms one of the subunits of the heterotrimeric polymerase. PB2 is responsible for RNA transcription and posses cap binding [1]. N-terminal of PB2 plays a role in viral RNA replication as well [2],
- IVA_EE: symbol S_111; in cytosol; initial 0; levels 0-1.
- pro_vRNP_NP_M1_nuc: symbol S_112; in cytosol; initial 0; levels 0-1. Progeny vRNP is formed in the nucleus. The progeny vRNP consists of NP, PB1, PB2, PA, and vRNA. The vRNP then leaves the nucleus [1].
- vRNA_PB1: symbol S_113; in cytosol; initial 0; levels 0-1. Influenza is a negative sense RNA virus and thus requires an intermediate positive sense complementary RNA strand (cRNA) before replicating its genome [1],
- temp_vRNP_PA_nuc: symbol S_114; in cytosol; initial 0; levels 0-1. Template vRNP is responsible for transcription/replication. Incoming (as well as newly synthesized) vRNPs can serve as the template vRNP. Transcription and replication of RNA take place in the nucleus [4] at fixed sites [3]. Both transcription and replication is driven by the heterotrimeric RNA-dependent RNA polymerase complex of proteins PA, PB1, and PB2 [5]. Absence of any subunit were completely negative for mRNA or cRNA accumulation indicating a requirement of all three subunits for
- vRNA_PB1_M1: symbol S_115; in cytosol; initial 0; levels 0-1. M1 appears to play a role in the binding of progeny vRNA with NP in the nucleus to form nucleocapsids. Both M1
- mRNA_NS1_cyto: symbol S_116; in cytosol; initial 0; levels 0-1. HA mRNA localized in cytoplasm. Export of viral mRNA is thought to be mediated by hnRNP proteins that function as nuclear export signals NES. hnRNP NESs can be overridden by nuclear retention signals NRSs. Nuclear export of cellular mRNA but not viral mRNA is selectively inhibited thought the NS1 protein; not much is known about the mechanism of nuclear export of viral mRNA and hence not emphasized in the model [1].
- PA_cyto: symbol S_117; in cytosol; initial 0; levels 0-1. mRNA is translated in the cytoplasm by host ribosomes.
- par_vRNP_HA_cyto: symbol S_118; in cytosol; initial 0; levels 0-1. After endocytosis, viral ribonucleoprotein (vRNP) for each gene segment is released into the cytoplasm [1]. This vRNP is from the parental (incoming) influenza A virus. The influenza A genome consists of eight distinct RNA gene segments [2]. The three largest gene segments code for a heterotrimeric polymerase complex of basic (PB1 and PB2) and acidic (PA) subunits. Fourth, fifth, and sixth gene segments code for HA, NP, and NA, respectively. The seventh segment codes for the collinear transcript M1 mRNA and M2 from spliced mRNA. The eight segments codes for NS1 an
- MEK: symbol S_119; in cytosol; initial 0; levels 0-1. mitogen-activated protein kinase kinase 1 MAP2K5: UniProt Accession ID: Q13163 MAP2K6: UniProt Accession ID: P52564 MAP2K3: UniProt Accession ID: P467
- IVA_HA1_HA2: symbol S_120; in cytosol; initial 0; levels 0-1. Hemagglutinin (HA) is in despicable for the influenza life cycle as it mediates both receptor binding and membrane fusion [3,5]. Mature HA exists as a single-chain precursor HA0 [3,5]. Precursor HA0 which is not able to mediate membrane fusion must be cleaved into HA1 (receptor binding) and HA2 (membrane fusion) by host protease [1,2].
- par_vRNP_PB1_cyto: symbol S_121; in cytosol; initial 0; levels 0-1. After endocytosis, viral ribonucleoprotein (vRNP) for each gene segment is released into the cytoplasm [1]. This vRNP is from the parental (incoming) influenza A virus. The influenza A genome consists of eight distinct RNA gene segments [2]. The three largest gene segments code for a heterotrimeric polymerase complex of basic (PB1 and PB2) and acidic (PA) subunits. Fourth, fifth, and sixth gene segments code for HA, NP, and NA, respectively.
- vRNA_PA: symbol S_122; in cytosol; initial 0; levels 0-1. Influenza is a negative sense RNA virus and thus requires an intermediate positive sense complementary RNA strand (cRNA) before replicating its genome [1],
- mRNA_NA_cyto: symbol S_124; in cytosol; initial 0; levels 0-1. HA mRNA localized in cytoplasm. Export of viral mRNA is thought to be mediated by hnRNP proteins that function as nuclear export signals NES. hnRNP NESs can be overridden by nuclear retention signals NRSs. Nuclear export of cellular mRNA but not viral mRNA is selectively inhibited thought the NS1 protein; not much is known about the mechanism of nuclear export of viral mRNA and hence not emphasized in the model [1].
- NP_nuc: symbol S_125; in cytosol; initial 0; levels 0-1. NP is required to form RNP within the nucleus as well as stabilize cRNA [1].
- vRNA_PB2_M1: symbol S_127; in cytosol; initial 0; levels 0-1. M1 appears to play a role in the binding of progeny vRNA with NP in the nucleus to form nucleocapsids. Both M1
- PB2_cyto: symbol S_130; in cytosol; initial 0; levels 0-1. mRNA is translated in the cytoplasm by host ribosomes.
- pro_vRNP_NS_M1_cyto: symbol S_131; in cytosol; initial 0; levels 0-1. Progeny vRNP are exported into the cytoplasm after being formed in the nucleus [1], [4]. This is mediated by NS2 and an NS2 cellular factor regulated by ERK [2].[3].

Logical rules
- pro_vRNP_NA_M1_nuc: level 1 if S_47 = 1 and S_110 = 1 and S_125 = 1 and S_16 = 1 and not (S_59 = 1); otherwise 0
   inputs: vRNA_NA_M1 (activates), PB2_nuc (activates), NP_nuc (activates), pro_vRNP_NA_M1_cyto (inhibits), PB1_PA_nuc (activates)
   vRNP formation requires all three polymerase subunits and vRNA bound to NP. As more vRNPs enter the cytoplasm, less vRNPs are localized in the nucleus.
- par_vRNP_PB2_cyto: level 1 if S_51 = 1; otherwise 0
   inputs: IVA_LE (activates)
   After entering the late endosome, vRNPs are released into the cytoplasm.
- mRNA_NS1_nuc: level 1 if S_107 = 1; otherwise 0
   inputs: temp_vRNP_NS_nuc (activates)
   vRNA transcribes mRNA.
- NS1_cyto: level 1 if S_116 = 1; otherwise 0
   inputs: mRNA_NS1_cyto (activates)
   mRNA is translated in the cytoplasm by host ribosomes.
- mRNA_PA_cyto: level 1 if S_8 = 1; otherwise 0
   inputs: mRNA_PA_nuc (activates)
   mRNA_HA_nuc activates mRNA_HA_cyto.
- mRNA_NP_nuc: level 1 if S_65 = 1; otherwise 0
   inputs: temp_vRNP_NP_nuc (activates)
   vRNA transcribes mRNA.
- mRNA_PA_nuc: level 1 if S_114 = 1; otherwise 0
   inputs: temp_vRNP_PA_nuc (activates)
   vRNA transcribes mRNA.
- cRNA_HA: level 1 if S_48 = 1 and (S_110 = 1 and S_125 = 1 and S_16 = 1 or S_110 = 1 and S_16 = 1) or S_94 = 1 and (S_110 = 1 and S_125 = 1 and S_16 = 1 or S_110 = 1 and S_16 = 1); otherwise 0
   inputs: PB2_nuc (activates), NP_nuc (activates), cRNP_HA (activates), PB1_PA_nuc (activates), temp_vRNP_HA_nuc (activates)
   Incoming vRNP are newly formed vRNPs are able to stabilize cRNA synthesis.
- pro_vRNP_NS_M1_nuc: level 1 if S_70 = 1 and S_110 = 1 and S_125 = 1 and S_16 = 1 and not (S_131 = 1); otherwise 0
   inputs: pro_vRNP_NS_M1_cyto (inhibits), PB2_nuc (activates), NP_nuc (activates), vRNA_NS_M1 (activates), PB1_PA_nuc (activates)
   vRNP formation requires all three polymerase subunits and vRNA bound to NP. As more vRNPs enter the cytoplasm, less vRNPs are localized in the nucleus.
- cRNP_M: level 1 if S_67 = 1 and S_110 = 1 and S_125 = 1 and S_16 = 1; otherwise 0
   inputs: cRNA_M (activates), PB2_nuc (activates), NP_nuc (activates), PB1_PA_nuc (activates)
   cRNP is the ribonucleoprotein encapsulating the complementary viral RNA. The ribonucleoprotein consists of the heterotrimeric polymerase subunit consisting of PB1, PB2, and PA. Stabilization of replication is stabilized by an intermediate cRNP [1]. The negative sense vRNA is copied to positive sense c
- vRNA_NA: level 1 if S_82 = 1; otherwise 0
   inputs: cRNA_NA (activates)
   cRNA leads to vRNA replication [1],
- mRNA_NA_nuc: level 1 if S_93 = 1; otherwise 0
   inputs: temp_vRNP_NA_nuc (activates)
   vRNA transcribes mRNA.
- par_vRNP_M_cyto: level 1 if S_51 = 1; otherwise 0
   inputs: IVA_LE (activates)
   After entering the late endosome, vRNPs are released into the cytoplasm.
- mRNA_M1_cyto: level 1 if S_109 = 1; otherwise 0
   inputs: mRNA_M1_nuc (activates)
   mRNA_HA_nuc activates mRNA_HA_cyto.
- PB1_PA_nuc: level 1 if S_97 = 1; otherwise 0
   inputs: PB1_PA_cyto (activates)
   PB1:PA complex enters the nucleus [1],
- pro_vRNP_M_M1_cyto: level 1 if S_83 = 1 and S_96 = 1 and S_84 = 1; otherwise 0
   inputs: NS2_cyto (activates), pro_vRNP_M_M1_nuc (activates), NS2_CellularFactor (activates)
   progeny vRNP are exported from the nucleus into the cytoplasm mediated by NS2 and its cognate cellular factor.
- mRNA_PB1_cyto: level 1 if S_22 = 1; otherwise 0
   inputs: mRNA_PB1_nuc (activates)
   mRNA_HA_nuc activates mRNA_HA_cyto.
- mRNA_HA_cyto: level 1 if S_104 = 1; otherwise 0
   inputs: mRNA_HA_nuc (activates)
   mRNA_HA_nuc activates mRNA_HA_cyto.
- vRNA_NP: level 1 if S_56 = 1; otherwise 0
   inputs: cRNA_NP (activates)
   Influenza is a negative sense RNA virus and thus requires an intermediate positive sense complementary RNA strand (cRNA) before replicating its genome [1],
- mRNA_PB1_nuc: level 1 if S_95 = 1; otherwise 0
   inputs: temp_vRNP_PB1_nuc (activates)
   vRNA transcribes mRNA.
- pro_vRNP_PB1_M1_nuc: level 1 if S_115 = 1 and S_110 = 1 and S_125 = 1 and S_16 = 1 and not (S_55 = 1); otherwise 0
   inputs: PB2_nuc (activates), NP_nuc (activates), vRNA_PB1_M1 (activates), PB1_PA_nuc (activates), pro_vRNP_PB1_M1_cyto (inhibits)
   vRNP formation requires all three polymerase subunits and vRNA bound to NP. As more vRNPs enter the cytoplasm, less vRNPs are localized in the nucleus.
- vRNA_M_M1: level 1 if S_43 = 1 and S_28 = 1; otherwise 0
   inputs: M1_nuc (activates), vRNA_M (activates)
   The vRNA:M1 complex requires both M1 and vRNA localized in the nucleus.
- Raf: level 1 if S_52 = 1 and S_77 = 1; otherwise 0
   inputs: Infected (activates), PKC (activates)
   Hemagglutinin accumulation on cellular membrane is an important requirement for MAPK activation via PKC.  This is a late phase activation possibly representing a mechanism that coordinated vRNP export when all viral components are ready [1]. For this reason a node representing late phase infection 'Infected' was included as a prerequisite for PKC mediated activation of Raf.
- cRNP_PA: level 1 if S_87 = 1 and S_110 = 1 and S_125 = 1 and S_16 = 1; otherwise 0
   inputs: PB2_nuc (activates), NP_nuc (activates), PB1_PA_nuc (activates), cRNA_PA (activates)
   cRNP formation requires cRNA, NP, PB1, PA, and PB2 [1].
- M1_cyto: level 1 if S_15 = 1; otherwise 0
   inputs: mRNA_M1_cyto (activates)
   Electron micrograph experiments by Rulgrok et.al. demonstrated that M1 is not membrane inserted but is membrane associated through electrostatic interactions (Ruigrok et al., 2000). Furthermore, detergent treatment experiments by Ali et.al. have indicated M1 interacts with HA and NA (Ali, Avalos, Ponimaskin, & Nayak, 2000). M1 is able to oligomerize and associate with vRNP via NP (Noton et al., 2007; Ye, Liu, Offringa, McInnis, & Levandowski, 1999). All enveloped proteins (HA,NA,M2) are transported to the apical surface of polarized cells (Whittaker, 2001). Taken together, these observ
- M1_nuc: level 1 if S_27 = 1; otherwise 0
   inputs: M1_cyto (activates)
   M1 from the cytoplasm enter the nucleus [1].
- PIP3: level 1 if S_72 = 1; otherwise 0
   inputs: PIP2 (activates)
- cRNP_NS: level 1 if S_35 = 1 and S_110 = 1 and S_125 = 1 and S_16 = 1; otherwise 0
   inputs: cRNA_NS (activates), PB2_nuc (activates), NP_nuc (activates), PB1_PA_nuc (activates)
   cRNP formation requires cRNA, NP, PB1, PA, and PB2 [1].
- mRNA_PB2_cyto: level 1 if S_91 = 1; otherwise 0
   inputs: mRNA_PB2_nuc (activates)
   mRNA_HA_nuc activates mRNA_HA_cyto.
- par_vRNP_NS_cyto: level 1 if S_51 = 1; otherwise 0
   inputs: IVA_LE (activates)
   After entering the late endosome, vRNPs are released into the cytoplasm.
- NP_cyto: level 1 if S_66 = 1; otherwise 0
   inputs: mRNA_NP_cyto (activates)
   mRNA is translated in the cytoplasm by host ribosomes.
- cRNA_NS: level 1 if S_107 = 1 and (S_110 = 1 and S_125 = 1 and S_16 = 1 or S_110 = 1 and S_16 = 1) or S_30 = 1 and (S_110 = 1 and S_16 = 1 or S_110 = 1 and S_125 = 1 and S_16 = 1); otherwise 0
   inputs: temp_vRNP_NS_nuc (activates), PB2_nuc (activates), NP_nuc (activates), cRNP_NS (activates), PB1_PA_nuc (activates)
   Incoming vRNP are newly formed vRNPs are able to stabilize cRNA synthesis.
- HA_cyto: level 1 if S_20 = 1; otherwise 0
   inputs: mRNA_HA_cyto (activates)
   mRNA is translated in the cytoplasm by host ribosomes.
- cRNA_PB2: level 1 if S_108 = 1 and (S_110 = 1 and S_16 = 1 or S_110 = 1 and S_125 = 1 and S_16 = 1) or S_76 = 1 and (S_110 = 1 and S_16 = 1 or S_110 = 1 and S_125 = 1 and S_16 = 1); otherwise 0
   inputs: PB2_nuc (activates), cRNP_PB2 (activates), temp_vRNP_PB2_nuc (activates), NP_nuc (activates), PB1_PA_nuc (activates)
   Incoming vRNP are newly formed vRNPs are able to stabilize cRNA synthesis.
- IVA_ME: level 1 if S_111 = 1; otherwise 0
   inputs: IVA_EE (activates)
   Early endosome leads to an intermediate endosomal compartment called maturing endomsome (represented as 'IVA_ME'; this represents the endocytosed influenza virus within the maturing endosome).
- cRNP_PB1: level 1 if S_62 = 1 and S_110 = 1 and S_125 = 1 and S_16 = 1; otherwise 0
   inputs: PB2_nuc (activates), NP_nuc (activates), cRNA_PB1 (activates), PB1_PA_nuc (activates)
   cRNP formation requires cRNA, NP, PB1, PA, and PB2 [1].
- vRNA_NS: level 1 if S_35 = 1; otherwise 0
   inputs: cRNA_NS (activates)
   cRNA leads to vRNA replication [1],
- vRNA_NP_M1: level 1 if S_21 = 1 and S_28 = 1; otherwise 0
   inputs: M1_nuc (activates), vRNA_NP (activates)
   The vRNA:M1 complex requires both M1 and vRNA localized in the nucleus.
- vRNA_M: level 1 if S_67 = 1; otherwise 0
   inputs: cRNA_M (activates)
   cRNA leads to vRNA replication [1],
- vRNA_HA: level 1 if S_9 = 1; otherwise 0
   inputs: cRNA_HA (activates)
   cRNA leads to vRNA replication [1],
- par_vRNP_PA_cyto: level 1 if S_51 = 1; otherwise 0
   inputs: IVA_LE (activates)
   After entering the late endosome, vRNPs are released into the cytoplasm.
- ERK: level 1 if S_119 = 1; otherwise 0
   inputs: MEK (activates)
   MEK phosphorylates and activated ERK.
- vRNA_NA_M1: level 1 if S_12 = 1 and S_28 = 1; otherwise 0
   inputs: M1_nuc (activates), vRNA_NA (activates)
   The vRNA:M1 complex requires both M1 and vRNA localized in the nucleus.
- temp_vRNP_HA_nuc: level 1 if S_118 = 1 or S_44 = 1 and S_110 = 1 and S_125 = 1 and S_16 = 1; otherwise 0
   inputs: vRNA_HA (activates), PB2_nuc (activates), par_vRNP_HA_cyto (activates), NP_nuc (activates), PB1_PA_nuc (activates)
   Incoming vRNPs or newly synthesized vRNPs are able to act as a template for transcription/translation. Newly synthesized vRNPs require NP, PB1, PA, PB2, and RNA.
- pro_vRNP_PA_M1_nuc: level 1 if S_78 = 1 and S_110 = 1 and S_125 = 1 and S_16 = 1 and not (S_92 = 1); otherwise 0
   inputs: PB2_nuc (activates), NP_nuc (activates), pro_vRNP_PA_M1_cyto (inhibits), vRNA_PA_M1 (activates), PB1_PA_nuc (activates)
   vRNP formation requires all three polymerase subunits and vRNA bound to NP. As more vRNPs enter the cytoplasm, less vRNPs are localized in the nucleus.
- IVA_SialicAcid_CCP: level 1 if S_53 = 1; otherwise 0
   inputs: IVA_SialicAcid (activates)
   Receptor bound influenza A viruse ('IVA_SialicAcid_CCP') lead to endocytosis via clathrin coated pits.
- IVA_LE: level 1 if S_38 = 1 and S_52 = 1 and not (S_123 = 1); otherwise 0
   inputs: M2_inhibitor (inhibits), IVA_ME (activates), PKC (activates)
   Maturing endosome ('IVA_ME') leads to late endosome formation ('IVA_LE') both containing the incoming influenza A virus. Late endosome formation requires PKC and thus the "AND" relationship between 'IVA_ME' and 'PKC'. M2 inhibitors ('M2_inhibitor) such as Amantadine/Rimantadine block the ion channel activity of M2 and prevent vRNP entry into the cytoplasm (instead vRNP is bound to M1). This inhibition is not related to endosome formation and thus is independent (as well as dominant) over all positive regulators.
- PKC: level 1 if S_100 = 1 and not (S_105 = 1) or S_68 = 1 and not (S_105 = 1); otherwise 0
   inputs: Bisindolylmaleimide_I (inhibits), PI3K (activates), HA_LipidRafts (activates)
   PKC can be activated by PI3K or HA_LipidRafts. Bisindolylmaleimide I is a potent inhibitor of PKC.
- IVA_SialicAcid: level 1 if S_120 = 1 and S_7 = 1; otherwise 0
   inputs: IVA_HA1_HA2 (activates), HA_SialicAcid_Affinity (activates)
   'IVA_SialicAcid' represents intact influenza A virus particles (with cleaved HA) bound to Sialic Acid. Sucesfully receptor binding requires binding affinity ('HA_SialicAcid_Affinity') between cleaved HA ('IVA_HA1_HA2') [2]. Thus these Upstream Regulators are in an "AND" relationship.
- mRNA_NS2_cyto: level 1 if S_69 = 1; otherwise 0
   inputs: mRNA_NS2_nuc (activates)
   mRNA_HA_nuc activates mRNA_HA_cyto.
- pro_vRNP_PB1_M1_cyto: level 1 if S_23 = 1 and S_96 = 1 and S_84 = 1; otherwise 0
   inputs: NS2_cyto (activates), pro_vRNP_PB1_M1_nuc (activates), NS2_CellularFactor (activates)
   progeny vRNP are exported from the nucleus into the cytoplasm mediated by NS2 and its cognate cellular factor.
- cRNA_NP: level 1 if S_63 = 1 and (S_110 = 1 and S_125 = 1 and S_16 = 1 or S_110 = 1 and S_16 = 1) or S_65 = 1 and (S_110 = 1 and S_16 = 1 or S_110 = 1 and S_125 = 1 and S_16 = 1); otherwise 0
   inputs: PB2_nuc (activates), cRNP_NP (activates), NP_nuc (activates), temp_vRNP_NP_nuc (activates), PB1_PA_nuc (activates)
   Incoming vRNP are newly formed vRNPs are able to stabilize cRNA synthesis.